Possible Homo sapiens genes, matched automatically to the figure's text: MAP2K1, MAPK8, HRAS, MAPK10, MAPK1, TNFRSF10B, MAPK9, ELK1, NRAS, MAP2K2, KRAS, MAPK3, JUN, RPS6KA3, BRAF

Caption: Schematic working model for DR5 up-regulation induced by the oncogenic Ras or B-Raf. This mechanism involves co-activation of the ERK/RSK- and JNK-signaling pathway via cooperative effect among CHOP, Elk1, and c-Jun to enhance DR5 transcription.
Paper: Oncogenic Ras and B-Raf Proteins Positively Regulate Death Receptor 5 Expression through Co-activation of ERK and JNK Signaling. You-Take Oh, et al. J Biol Chem. 2012 Jan 2;287(1):257-267. PMC3249076, F8
Pathway figure: Schematic working model for DR5 up-regulation induced by the oncogenic Ras or B-Raf
